SynGO synapse annotation of Fxr2
GO-CAM causal activity model. Organism: Mus musculus.
Rationale: Array Tomography, a tool for imaging the molecular architecture and ultrastructure of neuronal circuitry 25/4/2017 Pim - Authors use SubSynMAP --> a novel combination of previously developed volumetric super-resolution imaging of deconvolution array tomography (ATD). This technique uses the computational integration of wide-field fluorescence images to derive super-resolution level data on intracellular localization. - The authors state "The application of our synapse analysis method demonstrates that, across synapse classes and cortical layers, FXR1P and FXR2P unlike FMRP are preferentially localized to the post-synaptic region (Figure 7A-D, Figure 7-figure supplement 1A-D); but like FMRP, the distributions of FXR1P and FXR2P peak away from the synaptic cleft". This data justifies annotation against "postsynapse". 10/05/2017 Tilmann - The authors state on page 11: "FXR2P unlike FMRP are preferentially localized to the post-synaptic region (Figure 7A-D, Figure 7-figure supplement 1A-D)". Experimental description: Cortical mouse brain were analysed. Concerning strain and age of the animals, the Material and Methods refer to a paper Micheva and Smith 2007 (Neuron) but no information there is on the age or strain.

Annotated activities:
1. activity of Fxr2 [PMID 27770568]
   occurs in: postsynapse (part of glutamatergic synapse (part of neocortex)) [PMID 27770568]

Gene products: Fxr2